3-iodo-2-propynylbutylcarbamate
Xenopus laevis, Comparative Toxicogenomics Database, MeSH C106572

Interactions in context:
- 3-iodo-2-propynylbutylcarbamate inhibits the reaction [[6-fluorotestosterone co-treated with Norgestrel] binds to and results in increased activity of AR.L protein] (PMID 33049310)
- 3-iodo-2-propynylbutylcarbamate binds to and results in increased activity of THRA.L protein (PMID 33049310)
